Pathway: peptidoglycan biosynthesis
Organism: Bacillus subtilis (strain 168)

Class: Cell wall biogenesis

Member: Lipid II flippase Amj, gene amj (BSU04230), UniProt P96581
  Location: Cell membrane; Multi-pass membrane protein
  Function: Involved in peptidoglycan biosynthesis. Transports lipid-linked peptidoglycan precursors from the inner to the outer leaflet of the cytoplasmic membrane. May serve as a defense mechanism against naturally occurring MurJ antagonists.
  Evidence for the pathway: experimental (PMID:25918422)
Member: D-alanyl-D-alanine carboxypeptidase DacA, gene dacA (BSU00100), UniProt P08750, EC 3.4.16.4
  Preferential cleavage: (Ac)2-L-Lys-D-Ala-|-D-Ala. Also transpeptidation of peptidyl-alanyl moieties that are N-acyl substituents of D-alanine.
  Location: Secreted, cell wall. Cell membrane. Membrane raft
  Function: Removes C-terminal D-alanyl residues from sugar-peptide cell wall precursors.
Member: D-alanyl-D-alanine carboxypeptidase DacB, gene dacB (BSU23190), UniProt P35150, EC 3.4.16.4
  Preferential cleavage: (Ac)2-L-Lys-D-Ala-|-D-Ala. Also transpeptidation of peptidyl-alanyl moieties that are N-acyl substituents of D-alanine. PMID:3933484
  Location: Forespore outer membrane; Peripheral membrane protein
Member: D-alanyl-D-alanine carboxypeptidase DacF, gene dacF (BSU23480), UniProt P38422, EC 3.4.16.4
  Preferential cleavage: (Ac)2-L-Lys-D-Ala-|-D-Ala. Also transpeptidation of peptidyl-alanyl moieties that are N-acyl substituents of D-alanine.
  Location: Secreted
Member: D-alanine--D-alanine ligase, gene ddl (BSU04560), UniProt P96612, EC 6.3.2.4
  2 D-alanine + ATP = D-alanyl-D-alanine + ADP + phosphate + H(+) [RHEA:11224]
  Cofactors: Mg(2+), Mn(2+)
  Location: Cytoplasm
  Function: Cell wall formation.
  Evidence for the pathway: by sequence model
Member: Probable peptidoglycan glycosyltransferase FtsW, gene ftsW (BSU14850), UniProt O07639, EC 2.4.99.28
  [GlcNAc-(1->4)-Mur2Ac(oyl-L-Ala-gamma-D-Glu-L-Lys-D-Ala-D-Ala)](n)-di-trans,octa-cis-undecaprenyl diphosphate + beta-D-GlcNAc-(1->4)-Mur2Ac(oyl-L-Ala-gamma-D-Glu-L-Lys-D-Ala-D-Ala)-di-trans,octa-cis-undecaprenyl diphosphate = [GlcNAc-(1->4)-Mur2Ac(oyl-L-Ala-gamma-D-Glu-L-Lys-D-Ala-D-Ala)](n+1)-di-trans,octa-cis-undecaprenyl diphosphate + di-trans,octa-cis-undecaprenyl diphosphate + H(+) [RHEA:23708]
  Location: Cell membrane; Multi-pass membrane protein
  Evidence for the pathway: by similarity
Member: Phospho-N-acetylmuramoyl-pentapeptide-transferase, gene mraY (BSU15190), UniProt Q03521, EC 2.7.8.13
  UDP-N-acetyl-alpha-D-muramoyl-L-alanyl-gamma-D-glutamyl-meso-2,6-diaminopimeloyl-D-alanyl-D-alanine + di-trans,octa-cis-undecaprenyl phosphate = di-trans,octa-cis-undecaprenyl diphospho-N-acetyl-alpha-D-muramoyl-L-alanyl-D-glutamyl-meso-2,6-diaminopimeloyl-D-alanyl-D-alanine + UMP [RHEA:28386]
  Cofactors: Mg(2+)
  Location: Cell membrane; Multi-pass membrane protein
  Evidence for the pathway: by sequence model
Member: UDP-N-acetylglucosamine 1-carboxyvinyltransferase 1, gene murAA (BSU36760), UniProt P70965, EC 2.5.1.7
  phosphoenolpyruvate + UDP-N-acetyl-alpha-D-glucosamine = UDP-N-acetyl-3-O-(1-carboxyvinyl)-alpha-D-glucosamine + phosphate [RHEA:18681]
  Location: Cytoplasm
  Evidence for the pathway: by sequence model
Member: UDP-N-acetylglucosamine 1-carboxyvinyltransferase 2, gene murAB (BSU37100), UniProt P19670, EC 2.5.1.7
  phosphoenolpyruvate + UDP-N-acetyl-alpha-D-glucosamine = UDP-N-acetyl-3-O-(1-carboxyvinyl)-alpha-D-glucosamine + phosphate [RHEA:18681]
  Location: Cytoplasm
  Evidence for the pathway: by sequence model
Member: UDP-N-acetylenolpyruvoylglucosamine reductase, gene murB (BSU15230), UniProt P18579, EC 1.3.1.98
  UDP-N-acetyl-alpha-D-muramate + NADP(+) = UDP-N-acetyl-3-O-(1-carboxyvinyl)-alpha-D-glucosamine + NADPH + H(+) [RHEA:12248]
  Cofactors: FAD
  Location: Cytoplasm
  Function: Cell wall formation.
Member: UDP-N-acetylmuramate--L-alanine ligase, gene murC (BSU29790), UniProt P40778, EC 6.3.2.8
  UDP-N-acetyl-alpha-D-muramate + L-alanine + ATP = UDP-N-acetyl-alpha-D-muramoyl-L-alanine + ADP + phosphate + H(+) [RHEA:23372]
  Location: Cytoplasm
  Function: Cell wall formation.
  Evidence for the pathway: by sequence model
Member: UDP-N-acetylmuramoylalanine--D-glutamate ligase, gene murD (BSU15200), UniProt Q03522, EC 6.3.2.9
  UDP-N-acetyl-alpha-D-muramoyl-L-alanine + D-glutamate + ATP = UDP-N-acetyl-alpha-D-muramoyl-L-alanyl-D-glutamate + ADP + phosphate + H(+) [RHEA:16429]
  Location: Cytoplasm
Member: UDP-N-acetylmuramoyl-L-alanyl-D-glutamate--2,6-diaminopimelate ligase, gene murE (BSU15180), UniProt Q03523, EC 6.3.2.13
  UDP-N-acetyl-alpha-D-muramoyl-L-alanyl-D-glutamate + meso-2,6-diaminopimelate + ATP = UDP-N-acetyl-alpha-D-muramoyl-L-alanyl-gamma-D-glutamyl-meso-2,6-diaminopimelate + ADP + phosphate + H(+) [RHEA:23676]
  Cofactors: Mg(2+)
  Location: Cytoplasm
  Function: Catalyzes the addition of meso-diaminopimelic acid to the nucleotide precursor UDP-N-acetylmuramoyl-L-alanyl-D-glutamate (UMAG) in the biosynthesis of bacterial cell-wall peptidoglycan.
  Evidence for the pathway: by sequence model
Member: UDP-N-acetylmuramoyl-tripeptide--D-alanyl-D-alanine ligase, gene murF (BSU04570), UniProt P96613, EC 6.3.2.10
  D-alanyl-D-alanine + UDP-N-acetyl-alpha-D-muramoyl-L-alanyl-gamma-D-glutamyl-meso-2,6-diaminopimelate + ATP = UDP-N-acetyl-alpha-D-muramoyl-L-alanyl-gamma-D-glutamyl-meso-2,6-diaminopimeloyl-D-alanyl-D-alanine + ADP + phosphate + H(+) [RHEA:28374]
  Location: Cytoplasm
  Evidence for the pathway: by sequence model
Member: UDP-N-acetylglucosamine--N-acetylmuramyl-(pentapeptide) pyrophosphoryl-undecaprenol N-acetylglucosamine transferase, gene murG (BSU15220), UniProt P37585, EC 2.4.1.227
  di-trans,octa-cis-undecaprenyl diphospho-N-acetyl-alpha-D-muramoyl-L-alanyl-D-glutamyl-meso-2,6-diaminopimeloyl-D-alanyl-D-alanine + UDP-N-acetyl-alpha-D-glucosamine = di-trans,octa-cis-undecaprenyl diphospho-[N-acetyl-alpha-D-glucosaminyl-(1->4)]-N-acetyl-alpha-D-muramoyl-L-alanyl-D-glutamyl-meso-2,6-diaminopimeloyl-D-alanyl-D-alanine + UDP + H(+) [RHEA:31227]
  Location: Cell membrane; Peripheral membrane protein; Cytoplasmic side
  Function: Cell wall formation. Catalyzes the transfer of a GlcNAc subunit on undecaprenyl-pyrophosphoryl-MurNAc-pentapeptide (lipid intermediate I) to form undecaprenyl-pyrophosphoryl-MurNAc-(pentapeptide)GlcNAc (lipid intermediate II).
  Evidence for the pathway: by sequence model
Member: Lipid II flippase MurJ, gene murJ (BSU30050), UniProt O34674
  Location: Cell membrane; Multi-pass membrane protein
  Function: Involved in peptidoglycan biosynthesis. Transports lipid-linked peptidoglycan precursors from the inner to the outer leaflet of the cytoplasmic membrane (PubMed:25918422). Not essential for growth (PubMed:19648239, PubMed:19666716).
  Evidence for the pathway: experimental (PMID:25918422)
Member: Penicillin-binding protein 2A, gene pbpA (BSU25000), UniProt P54488, EC 3.4.16.4
  Preferential cleavage: (Ac)2-L-Lys-D-Ala-|-D-Ala. Also transpeptidation of peptidyl-alanyl moieties that are N-acyl substituents of D-alanine.
  Location: Cell membrane. Forespore inner membrane; Single-pass membrane protein
  Function: Involved in the synthesis of peptidoglycan associated with cell wall elongation, especially following spore germination (PubMed:9139922). Has a partially redundant function with PBP 1 (ponA) or PBP 4 (pbpD) during spore outgrowth (PubMed:9851991). Plays a redundant role with PbpH in determining the rod shape of the cell during vegetative growth and spore outgrowth (PubMed:12896990).
Member: Penicillin-binding protein 2B, gene pbpB (BSU15160), UniProt Q07868, EC 3.4.16.4
  Preferential cleavage: (Ac)2-L-Lys-D-Ala-|-D-Ala. Also transpeptidation of peptidyl-alanyl moieties that are N-acyl substituents of D-alanine. PMID:28792086
  Location: Cell membrane; Single-pass membrane protein
Member: Penicillin-binding protein 3, gene pbpC (BSU04140), UniProt P42971, EC 3.4.16.4
  Preferential cleavage: (Ac)2-L-Lys-D-Ala-|-D-Ala. Also transpeptidation of peptidyl-alanyl moieties that are N-acyl substituents of D-alanine.
  Location: Cell membrane; Single-pass membrane protein. Forespore inner membrane; Single-pass membrane protein. Forespore outer membrane; Single-pass membrane protein. Membrane raft; Single-pass membrane protein
Member: Penicillin-binding protein 4*, gene pbpE (BSU34440), UniProt P32959
  Location: Forespore outer membrane; Peripheral membrane protein
  Function: Probably involved in peptidoglycan modification during cortex synthesis.
Member: Penicillin-binding protein 1F, gene pbpF (BSU10110), UniProt P38050, EC 2.4.99.28, 3.4.16.4
  [GlcNAc-(1->4)-Mur2Ac(oyl-L-Ala-gamma-D-Glu-L-Lys-D-Ala-D-Ala)](n)-di-trans,octa-cis-undecaprenyl diphosphate + beta-D-GlcNAc-(1->4)-Mur2Ac(oyl-L-Ala-gamma-D-Glu-L-Lys-D-Ala-D-Ala)-di-trans,octa-cis-undecaprenyl diphosphate = [GlcNAc-(1->4)-Mur2Ac(oyl-L-Ala-gamma-D-Glu-L-Lys-D-Ala-D-Ala)](n+1)-di-trans,octa-cis-undecaprenyl diphosphate + di-trans,octa-cis-undecaprenyl diphosphate + H(+) [RHEA:23708]
  Preferential cleavage: (Ac)2-L-Lys-D-Ala-|-D-Ala. Also transpeptidation of peptidyl-alanyl moieties that are N-acyl substituents of D-alanine.
  Location: Cell membrane; Single-pass membrane protein
Member: Penicillin-binding protein 2D, gene pbpG (BSU37510), UniProt P70997, EC 2.4.99.28, 3.4.16.4
  [GlcNAc-(1->4)-Mur2Ac(oyl-L-Ala-gamma-D-Glu-L-Lys-D-Ala-D-Ala)](n)-di-trans,octa-cis-undecaprenyl diphosphate + beta-D-GlcNAc-(1->4)-Mur2Ac(oyl-L-Ala-gamma-D-Glu-L-Lys-D-Ala-D-Ala)-di-trans,octa-cis-undecaprenyl diphosphate = [GlcNAc-(1->4)-Mur2Ac(oyl-L-Ala-gamma-D-Glu-L-Lys-D-Ala-D-Ala)](n+1)-di-trans,octa-cis-undecaprenyl diphosphate + di-trans,octa-cis-undecaprenyl diphosphate + H(+) [RHEA:23708]
  Preferential cleavage: (Ac)2-L-Lys-D-Ala-|-D-Ala. Also transpeptidation of peptidyl-alanyl moieties that are N-acyl substituents of D-alanine.
  Location: Cell membrane; Single-pass membrane protein
Member: Penicillin-binding protein H, gene pbpH (BSU13980), UniProt Q796K8, EC 3.4.16.4
  Preferential cleavage: (Ac)2-L-Lys-D-Ala-|-D-Ala. Also transpeptidation of peptidyl-alanyl moieties that are N-acyl substituents of D-alanine. PMID:12896990
  Location: Cell membrane; Single-pass membrane protein
  Function: Involved in the polymerization of peptidoglycan. Plays a redundant role with PBP-2A (pbpA) in determining the rod shape of the cell during vegetative growth and spore outgrowth.
Member: Penicillin-binding protein 4B, gene pbpI (BSU27310), UniProt O32032, EC 3.4.16.4
  Preferential cleavage: (Ac)2-L-Lys-D-Ala-|-D-Ala. Also transpeptidation of peptidyl-alanyl moieties that are N-acyl substituents of D-alanine.
  Location: Cell membrane; Single-pass type II membrane protein
  Function: Penicillin-binding protein with an unknown catalytic activity. Penicillin-binding proteins (PBPs) function in the late steps of murein biosynthesis. Beta-lactams inactivate the PBPs by acylating an essential serine residue in the active site of these proteins, thereby interrupting normal cell wall synthesis.
Member: Peptidoglycan editing factor PgeF, gene pgeF (BSU15370), UniProt O31726, EC 3.5.-.-, 2.4.2.1
  inosine + phosphate = alpha-D-ribose 1-phosphate + hypoxanthine [RHEA:27646] PMID:40632566
  Cofactors: Cu(2+), Zn(2+)
  Location: Cytoplasm
  Evidence for the pathway: by similarity
Member: Penicillin-binding protein 1A/1B, gene ponA (BSU22320), UniProt P39793, EC 2.4.99.28, 3.4.16.4
  [GlcNAc-(1->4)-Mur2Ac(oyl-L-Ala-gamma-D-Glu-L-Lys-D-Ala-D-Ala)](n)-di-trans,octa-cis-undecaprenyl diphosphate + beta-D-GlcNAc-(1->4)-Mur2Ac(oyl-L-Ala-gamma-D-Glu-L-Lys-D-Ala-D-Ala)-di-trans,octa-cis-undecaprenyl diphosphate = [GlcNAc-(1->4)-Mur2Ac(oyl-L-Ala-gamma-D-Glu-L-Lys-D-Ala-D-Ala)](n+1)-di-trans,octa-cis-undecaprenyl diphosphate + di-trans,octa-cis-undecaprenyl diphosphate + H(+) [RHEA:23708]
  Preferential cleavage: (Ac)2-L-Lys-D-Ala-|-D-Ala. Also transpeptidation of peptidyl-alanyl moieties that are N-acyl substituents of D-alanine.
  Location: Cell membrane; Single-pass type II membrane protein. Forespore inner membrane; Single-pass type II membrane protein
  Function: Cell wall formation (Probable). Synthesis of cross-linked peptidoglycan from the lipid intermediates (Probable). The enzyme has a penicillin-insensitive transglycosylase N-terminal domain (formation of linear glycan strands) and a penicillin-sensitive transpeptidase C-terminal domain (cross-linking of the peptide subunits) (Probable). Required for vegetative growth (Probable). Has a partially redundant function with PBP-2A (pbpA) during spore outgrowth (PubMed:9851991).
Member: Glutamate racemase 1, gene racE (BSU28390), UniProt P94556, EC 5.1.1.3
  L-glutamate = D-glutamate [RHEA:12813]
  Evidence for the pathway: by sequence model
Member: Peptidoglycan glycosyltransferase RodA, gene rodA (BSU38120), UniProt P39604, EC 2.4.99.28
  [GlcNAc-(1->4)-Mur2Ac(oyl-L-Ala-gamma-D-Glu-L-Lys-D-Ala-D-Ala)](n)-di-trans,octa-cis-undecaprenyl diphosphate + beta-D-GlcNAc-(1->4)-Mur2Ac(oyl-L-Ala-gamma-D-Glu-L-Lys-D-Ala-D-Ala)-di-trans,octa-cis-undecaprenyl diphosphate = [GlcNAc-(1->4)-Mur2Ac(oyl-L-Ala-gamma-D-Glu-L-Lys-D-Ala-D-Ala)](n+1)-di-trans,octa-cis-undecaprenyl diphosphate + di-trans,octa-cis-undecaprenyl diphosphate + H(+) [RHEA:23708] PMID:27525505
  Regulation: Activity is stimulated by RagB via a protein-protein interaction.
  Location: Cell membrane; Multi-pass membrane protein
  Function: Peptidoglycan polymerase that is essential for cell wall elongation (PubMed:27525505, PubMed:9622350). Also required for the maintenance of the rod cell shape (PubMed:9622350).
  Evidence for the pathway: experimental (PMID:27525505)
Member: Stage V sporulation protein D, gene spoVD (BSU15170), UniProt Q03524, EC 3.4.16.4
  Preferential cleavage: (Ac)2-L-Lys-D-Ala-|-D-Ala. Also transpeptidation of peptidyl-alanyl moieties that are N-acyl substituents of D-alanine.
  Location: Cell membrane; Peripheral membrane protein
Member: Putative L,D-transpeptidase YciB, gene yciB (BSU03350), UniProt C0SP99, EC 2.-.-.-
  Location: Cell membrane; Lipid-anchor
Member: Putative L,D-transpeptidase YkuD, gene ykuD (BSU14040), UniProt O34816, EC 2.-.-.-
  Location: Spore wall
  Function: Probable enzyme that may play an important role in cell wall biology.
Member: Putative L,D-transpeptidase YqjB, gene yqjB (BSU23940), UniProt P54539, EC 2.-.-.-
Member: Glutamate racemase 2, gene yrpC (BSU26810), UniProt O05412, EC 5.1.1.3
  L-glutamate = D-glutamate [RHEA:12813]
  Function: Provides the (R)-glutamate required for cell wall biosynthesis.
  Evidence for the pathway: by sequence model
